SLC19A3
Organism: Homo sapiens
Identifier: Q9BZV2
Protein name: Thiamine transporter 2

Regulation collected from pathway and interaction resources:
- SP1 (Transcription factor Sp1) induces transcription of SLC19A3 [ExTRI, RegNetwork, SIGNOR, TRED, TRRUST, DoRothEA confidence A; PMID 15217784, 23989004, 24525018]
- SP3 (Transcription factor Sp3) induces transcription of SLC19A3 [JASPAR, SIGNOR, TRRUST, DoRothEA confidence A; PMID 15217784]

Intercellular roles and location: cell surface, intracellular, receptor, transmembrane, transporter